cyclic 2,3-bisphosphoglycerate biosynthesis

Organisms with evidence: Methanothermus fervidus
Source: MetaCyc
The source copy stores no step order; order and directions below are inferred from shared metabolites.

Steps:
1. ATP + 2-phospho-D-glycerate => ADP + 2,3-diphospho-D-glycerate + H+ (EC 2.7.2.16; RXN-20987)
   enzyme: 2-phosphoglycerate kinase [Methanothermus fervidus], encoded by pgk2 (Mfer_0247); cofactors: Mg2+; activated by K+
2. 2,3-diphospho-D-glycerate + ATP + H+ => cyclic 2,3-bisphosphoglycerate + ADP + phosphate (EC 6.5.1.9; RXN-20986)
   enzyme: cyclic 2,3-diphosphoglycerate synthase [Methanothermus fervidus], encoded by cpgS (Mfer_0077); cofactors: Mg2+; activated by K+

Genes (2): pgk2, cpgS

Identifier: PWY-8098
Pathway class: Organic Solute Biosynthesis
Expected taxonomic range: Archaea
